C1QBP: innate immunity interactions
Curated in InnateDB. Organism: Homo sapiens.

- ADRB2 interacts with C1QBP (physical association). affinity chromatography technology, epithelial cell, embryonic kidney cell line, PMID 23798571
- C1QBP interacts with MAVS (physical association). anti tag coimmunoprecipitation, kidney cell line, PMID 19164550; coimmunoprecipitation, kidney cell line, PMID 19164550; anti bait coimmunoprecipitation, PMID 19164550
- C1QBP interacts with PRKCA (physical association). pull down, B cell, PMID 10831594; anti bait coimmunoprecipitation, embryonic kidney cell line, PMID 10831594; affinity chromatography technology, PMID 10831594
- C1QBP interacts with PRKCD (physical association). pull down, B cell, PMID 10831594; anti bait coimmunoprecipitation, embryonic kidney cell line, PMID 10831594; affinity chromatography technology, PMID 10831594
- C1QBP interacts with PRKCZ (physical association). pull down, B cell, PMID 10831594; anti bait coimmunoprecipitation, embryonic kidney cell line, PMID 10831594; affinity chromatography technology, PMID 10831594; affinity chromatography technology, PMID 23402259
- Complex of 3 interactors (physical association). anti bait coimmunoprecipitation, Burkitt lymphoma cell line, PMID 11866440
- PRKD1 interacts with C1QBP (physical association). pull down, B cell, PMID 10831594; anti bait coimmunoprecipitation, embryonic kidney cell line, PMID 10831594; affinity chromatography technology, PMID 10831594
- SCARF1 interacts with C1QBP (physical association). enzyme linked immunosorbent assay, PMID 23892722
- SUZ12 interacts with C1QBP (physical association). anti bait coimmunoprecipitation, epithelial cell, prostate gland, PMID 24457600; affinity chromatography technology, PMID 24457600
- ZNF524 interacts with C1QBP (physical association). anti tag coimmunoprecipitation, epithelial cell, embryonic kidney cell line, PMID 26186194
- ZNF707 interacts with C1QBP (physical association). anti tag coimmunoprecipitation, epithelial cell, embryonic kidney cell line, PMID 26186194
- ZRSR2 interacts with C1QBP (physical association). anti tag coimmunoprecipitation, epithelial cell, embryonic kidney cell line, PMID 26186194